Organism: Mycobacterium tuberculosis (strain ATCC 25618 / H37Rv)

Member: Dihydrofolate synthase/folylpolyglutamate synthase, gene folC (Rv2447c), UniProt I6Y0R5, EC 6.3.2.12, 6.3.2.17
  7,8-dihydropteroate + L-glutamate + ATP = 7,8-dihydrofolate + ADP + phosphate + H(+) [RHEA:23584] PMID:23118010, PMID:24366731
  (6S)-5,6,7,8-tetrahydrofolyl-(gamma-L-Glu)(n) + L-glutamate + ATP = (6S)-5,6,7,8-tetrahydrofolyl-(gamma-L-Glu)(n+1) + ADP + phosphate + H(+) [RHEA:10580]
  Cofactors: Mg(2+)
  Evidence for the pathway: by similarity

Pathway: tetrahydrofolylpolyglutamate biosynthesis (cofactor biosynthesis) in Mycobacterium tuberculosis (strain ATCC 25618 / H37Rv).
